Possible Homo sapiens genes, matched automatically to the figure's text: KEAP1, CYP1B1, AHR, ARNT

Caption: Schematic representation of regulation of the AHR-XRE pathway by NRF2. The figure illustrates that interaction of NRF2 with ARE in the promoter of Ahr induces transcription of Ahr and triggers downstream events, the subsequent upregulation of cytochrome P450s and inhibition of adipogenesis. sMAF, small MAF proteins.
Paper: NRF2 Modulates Aryl Hydrocarbon Receptor Signaling: Influence on Adipogenesis  . Soona Shin, et al. Mol Cell Biol. 2007 Oct;27(20):7188-7197. PMC2168916, F7
Pathway figure: Regulation of the AHR-XRE pathway by NRF2
